DUS2
Organism: Homo sapiens

Complexes listed under this subunit:
DUS2 x3 [PDB; PDB:6f00, PDB:4wft, PDB:6eza]